Regulator: betamethasone
Type: chemical
Organism: Homo sapiens
Identifier: CHEBI:3077

Targets:
betamethasone (chemical) up-regulates NR3C1 by chemical activation. PMID 17561562